Autophagy in bone
The Role of Autophagy in the Mineralization Process of Bone and Dentin. Ian Moran, et al. Int J Mol Sci. 2025 Jul;26(13). PMC12250005, F3

Autophagy in bone. (A) Autophagy cellular mechanism showing the role of autophagy in osteoblasts and osteoclasts (reprinted with permissions from Li et al., 2020 [41]). (B) Autophagy signaling pathways that regulate autophagy in bone (reprinted with permissions from Yin et al., 2019 [42]). (C) Role of autophagy in differentiation of osteoblasts, osteoclasts, and osteocytes and its regulatory its role in bone remodeling (reprinted with permissions from Xiao et al., 2019 [43])
